Regulator: DDIT3 (DNA damage inducible transcript 3)
Species: Homo sapiens
Database: CollecTRI2
Regulator class: DNA-binding transcription factor
Content: signed links from curated resources and from text mining of abstracts (ExTRI2); counts in brackets are statements of an increase or a decrease

Activated targets (127):
- ACTA2 (actin alpha 2, smooth muscle): ExTRI2; PMID 25788370
- AGER (advanced glycosylation end-product specific receptor): ExTRI2 (2 up, 0 down); PMID 32020188, 7209029
- ANXA3 (annexin A3): ExTRI2 (2 up, 0 down); PMID 28748915, 31285389
- APP (amyloid beta precursor protein): ExTRI2 (6 up, 0 down); PMID 28304295, 22046282, 29315574, 23951005
- ATF3 (activating transcription factor 3): ExTRI2 (3 up, 2 down); PMID 34128315, 8622660, 17067731, 9343434, 24287694, 32210535
- ATG12 (autophagy related 12): ExTRI2; PMID 29940794
- ATG5 (autophagy related 5): ExTRI2, TRRUST (3 up, 0 down); PMID 20038797, 26793997
- BACE1 (beta-secretase 1): ExTRI2 (10 up, 1 down); PMID 23951005, 29315574, 28304295, 22046282
- BAK1 (BCL2 antagonist/killer 1): ExTRI2, GEREDB (10 up, 0 down); PMID 14612528, 16597647, 17166886, 23339468, 36594085, 34244887, 37547633, 34471408 and 1 more
- BAX (BCL2 associated X, apoptosis regulator): ExTRI2 (17 up, 3 down); PMID 30561076, 28586043, 34244887, 34471408, 18174271, 23546223, 35863481, 35840040 and 15 more
- BBC3 (BCL2 binding component 3): ExTRI2, GOA, NTNU Curated (32 up, 1 down); PMID 22761832, 20430872, 21159964, 21995961, 21244481, 33311453, 34244887, 23261451 and 10 more
- BCL2L11 (BCL2 like 11): ExTRI2, GOA (15 up, 0 down); PMID 22761832, 25023940, 19109422, 25043802, 34244887, 25596735, 34999051, 24525736 and 16 more
- BECN1 (beclin 1): ExTRI2 (5 up, 1 down); PMID 28748915, 27031958, 35821597, 27293989, 34087318
- BGLAP (bone gamma-carboxyglutamate protein): ExTRI2, GEREDB (3 up, 3 down); PMID 16880521, 30488444, 16220546, 24738922, 14684614, 17095306
- CA6 (carbonic anhydrase 6): ExTRI2, NTNU Curated (6 up, 0 down); PMID 9858573
- CANX (calnexin): ExTRI2; PMID 33857568
- CASP3 (caspase 3): ExTRI2 (11 up, 3 down); PMID 36942806, 23750267, 33409875, 21727211, 22944263, 34792704, 31700088, 32376213 and 10 more
- CASP8 (caspase 8): ExTRI2; PMID 37733908
- CASP9 (caspase 9): ExTRI2 (3 up, 0 down); PMID 32855694, 28727885
- CAT (catalase): ExTRI2; PMID 10510472
- CBR1 (carbonyl reductase 1): ExTRI2; PMID 21926111
- CCL2 (C-C motif chemokine ligand 2): ExTRI2, CytReg, NTNU Curated (8 up, 2 down); PMID 18649942, 15829559
- CCL4 (C-C motif chemokine ligand 4): ExTRI2; PMID 24339898
- CCND1 (cyclin D1): ExTRI2 (2 up, 0 down); PMID 29793075, 33233444
- CDK2AP1 (cyclin dependent kinase 2 associated protein 1): ExTRI2; PMID 11741281
- CDKN1A (cyclin dependent kinase inhibitor 1A): ExTRI2, NTNU Curated (3 up, 2 down); PMID 20511722, 26486079, 25670031, 16205645, 25792543, 22918703
- CNPY2 (canopy FGF signaling regulator 2): ExTRI2; PMID 28869608
- CPNE1 (copine 1): ExTRI2; PMID 35985444
- CSN2 (casein beta): ExTRI2, GEREDB (2 up, 0 down); PMID 12082616
- CXCL8 (C-X-C motif chemokine ligand 8): ExTRI2, HTRI, TRRUST, CytReg, DoRothEA_A (24 up, 1 down); PMID 18772138, 17709599, 15688424, 18850010, 15659384, 22031759, 26140537, 20889551 and 4 more
- CYBB (cytochrome b-245 beta chain): ExTRI2 (3 up, 0 down); PMID 23564995, 29531162
- DDIT4 (DNA damage inducible transcript 4): ExTRI2; PMID 24023313
- DMP1 (dentin matrix acidic phosphoprotein 1): ExTRI2; PMID 24738922
- DSPP (dentin sialophosphoprotein): ExTRI2; PMID 24738922
- DUSP5 (dual specificity phosphatase 5): ExTRI2 (3 up, 0 down); PMID 31491992
- EIF4E (eukaryotic translation initiation factor 4E): NTNU Curated; PMID 18596980
- ERN1 (endoplasmic reticulum to nucleus signaling 1): ExTRI2 (2 up, 0 down); PMID 24565834, 26784903
- ERN2 (endoplasmic reticulum to nucleus signaling 2): ExTRI2 (2 up, 0 down); PMID 22815824
- ERO1A (endoplasmic reticulum oxidoreductase 1 alpha): ExTRI2, GOA (10 up, 0 down); PMID 15601821, 25387528, 38026967, 19752026, 24748426, 25989620, 31766455, 37979351 and 1 more
- EVA1A (eva-1 homolog A, regulator of programmed cell death): ExTRI2; PMID 36717548
- FGF21 (fibroblast growth factor 21): ExTRI2 (4 up, 0 down); PMID 29854743, 24900988, 30024379
- FIS1 (fission, mitochondrial 1): ExTRI2; PMID 29425932
- FKBP5 (FKBP prolyl isomerase 5): ExTRI2; PMID 35051466
- FUS (FUS DNA/RNA binding protein): ExTRI2 (3 up, 0 down); PMID 34792704, 11162437, 15688424, 26865464
- GADD45A (growth arrest and DNA damage inducible alpha): ExTRI2 (2 up, 0 down); PMID 36152427, 22726539, 16131858, 37547290
- GBA1 (glucosylceramidase beta 1): ExTRI2; PMID 27856178
- GDF15 (growth differentiation factor 15): ExTRI2 (11 up, 2 down); PMID 32076610, 33302552, 28847729, 34913737, 27771295, 33337559, 27852055, 36008442 and 2 more
- GHR (growth hormone receptor): ExTRI2; PMID 30081710
- GOLGA2P10 (GOLGA2 pseudogene 10): ExTRI2 (3 up, 0 down); PMID 32332695
- GPT (glutamic--pyruvic transaminase): ExTRI2; PMID 35727920
- HAMP (hepcidin antimicrobial peptide): ExTRI2, GEREDB (4 up, 3 down); PMID 18166355, 23749468, 19672300, 29291402, 25955433
- HIF1A (hypoxia inducible factor 1 subunit alpha): ExTRI2 (2 up, 0 down); PMID 23564995
- HMMR (hyaluronan mediated motility receptor): ExTRI2; PMID 37405956
- HSP90B1 (heat shock protein 90 beta family member 1): ExTRI2, GEREDB; PMID 11113529, 19239156
- HSPA5 (heat shock protein family A (Hsp70) member 5): ExTRI2 (8 up, 3 down); PMID 27845899, 28950253, 29879413, 32945482, 26307968, 34472265, 24157283, 26784903 and 6 more
- HSPD1 (heat shock protein family D (Hsp60) member 1): ExTRI2; PMID 30802639, 17348040
- HYOU1 (hypoxia up-regulated 1): ExTRI2; PMID 18094145
- IFNG (interferon gamma): ExTRI2; PMID 24339898
- IGF2 (insulin like growth factor 2): ExTRI2 (2 up, 0 down); PMID 28637688
- IL1B (interleukin 1 beta): ExTRI2 (5 up, 0 down); PMID 23341695, 18166146, 26247732, 25337093, 26005208, 37979162
- IL23A (interleukin 23 subunit alpha): ExTRI2, CytReg (5 up, 0 down); PMID 20876114
- IL6 (interleukin 6): ExTRI2, TRRUST, CytReg, GEREDB (25 up, 8 down); PMID 12706815, 15688424, 11429163, 19782405, 26134251, 25192658, 25382637, 31629555 and 11 more
- JUN (Jun proto-oncogene, AP-1 transcription factor subunit): ExTRI2 (2 up, 0 down); PMID 36152427, 18534616, 27173017
- JUND (JunD proto-oncogene, AP-1 transcription factor subunit): ExTRI2, GOA, GEREDB (3 up, 0 down); PMID 10523647
- KLHDC7B (kelch domain containing 7B): ExTRI2; PMID 34799565
- MAP1LC3A (microtubule associated protein 1 light chain 3 alpha): ExTRI2; PMID 33469231
- MAP1LC3B (microtubule associated protein 1 light chain 3 beta): ExTRI2, TRRUST (6 up, 0 down); PMID 20038797, 24589849, 29940794, 22564965, 31987044
- MAP3K6 (mitogen-activated protein kinase kinase kinase 6): ExTRI2; PMID 35051466
- MAPK1 (mitogen-activated protein kinase 1): ExTRI2; PMID 19447225
- MAPK8 (mitogen-activated protein kinase 8): ExTRI2 (2 up, 0 down); PMID 30297634, 22489671, 26900721
- MIR208A (microRNA 208a): ExTRI2 (2 up, 0 down); PMID 33856595
- MIR216B (microRNA 216b): ExTRI2; PMID 27173017, 35356209
- MKI67 (marker of proliferation Ki-67): ExTRI2; PMID 33233444
- MMP13 (matrix metallopeptidase 13): ExTRI2; PMID 22726539, 24795271
- MMP3 (matrix metallopeptidase 3): ExTRI2 (2 up, 0 down); PMID 24351550
- MUC5AC (mucin 5AC, oligomeric mucus/gel-forming): ExTRI2; PMID 30336657
- MUC5B (mucin 5B, oligomeric mucus/gel-forming): ExTRI2; PMID 30336657
- NANOG (Nanog homeobox): ExTRI2; PMID 32189359
- NFE2L2 (NFE2 like bZIP transcription factor 2): ExTRI2 (3 up, 0 down); PMID 35315506, 25568320
- NFIL3 (nuclear factor, interleukin 3 regulated): ExTRI2; PMID 32780887
- NLRP3 (NLR family pyrin domain containing 3): ExTRI2; PMID 30208322
- NOS2 (nitric oxide synthase 2): ExTRI2 (2 up, 0 down); PMID 37961401
- NUP62 (nucleoporin 62): ExTRI2 (2 up, 2 down); PMID 22564965, 33143349, 34087318
- NUPR1 (nuclear protein 1, transcriptional regulator): ExTRI2; PMID 30674641
- ODC1 (ornithine decarboxylase 1): ExTRI2; PMID 36567267
- PADI1 (peptidyl arginine deiminase 1): ExTRI2; PMID 26784903
- PARP1 (poly(ADP-ribose) polymerase 1): ExTRI2 (3 up, 0 down); PMID 31285389, 22918703, 17652152
- PCNA (proliferating cell nuclear antigen): ExTRI2; PMID 33233444
- PHLDA1 (pleckstrin homology like domain family A member 1): ExTRI2; PMID 34625532
- PMAIP1 (phorbol-12-myristate-13-acetate-induced protein 1): ExTRI2 (3 up, 1 down); PMID 28863158, 25685062, 37547633, 28959611, 33557839
- POU5F1 (POU class 5 homeobox 1): ExTRI2; PMID 32189359
- PPP1R15A (protein phosphatase 1 regulatory subunit 15A): ExTRI2, GOA, SIGNOR, GEREDB (9 up, 0 down); PMID 31226023, 15601821, 17652152, 31366879, 37957724, 25386686, 27278525, 24748426 and 1 more
- PRG4 (proteoglycan 4): ExTRI2; PMID 28192118, 15201968, 37614985
- PROM1 (prominin 1): ExTRI2 (2 up, 0 down); PMID 32189359, 34479965
- PTGS2 (prostaglandin-endoperoxide synthase 2): ExTRI2, NTNU Curated; PMID 21150337, 29531162
- RBM25 (RNA binding motif protein 25): ExTRI2; PMID 37736860
- RENBP (renin binding protein): ExTRI2 (2 up, 0 down); PMID 7209029, 32020188
- RTN3 (reticulon 3): ExTRI2, TRRUST, GEREDB (3 up, 0 down); PMID 17191123
- SERPINA1 (serpin family A member 1): ExTRI2 (3 up, 0 down); PMID 32723872
- SERPINE1 (serpin family E member 1): ExTRI2 (2 up, 0 down); PMID 22995304, 37614985
- SESN2 (sestrin 2): ExTRI2 (2 up, 0 down); PMID 31337142, 37525965
- SHH (sonic hedgehog signaling molecule): ExTRI2 (2 up, 0 down); PMID 35395850
- SI (sucrase-isomaltase): ExTRI2; PMID 18534616
- SLC5A2 (solute carrier family 5 member 2): ExTRI2; PMID 34479965
- SLC5A5 (solute carrier family 5 member 5): ExTRI2 (2 up, 0 down); PMID 12907753
- SNX10 (sorting nexin 10): ExTRI2; PMID 35265214
- SOD1 (superoxide dismutase 1): ExTRI2; PMID 35051466
- SOX2 (SRY-box transcription factor 2): ExTRI2; PMID 32189359
- SP7 (Sp7 transcription factor): ExTRI2; PMID 24738922
- SQSTM1 (sequestosome 1): ExTRI2; PMID 29148034
- SST (somatostatin): ExTRI2; PMID 10523647
- STAT3 (signal transducer and activator of transcription 3): ExTRI2; PMID 25238096
- TAS2R13 (taste 2 receptor member 13): GEREDB; PMID 17652152
- TENM4 (teneurin transmembrane protein 4): ExTRI2; PMID 21402790, 34624438
- TGFB2 (transforming growth factor beta 2): ExTRI2; PMID 29743238
- TNF (tumor necrosis factor): ExTRI2 (15 up, 2 down); PMID 24080827, 36403431, 23235477, 37894865, 16233154, 19447225, 16232886, 24008080 and 6 more
- TNFRSF10A (TNF receptor superfamily member 10a): ExTRI2 (7 up, 0 down); PMID 25770212, 24930757, 32124960, 29164887, 32604833, 29070784
- TNFRSF10B (TNF receptor superfamily member 10b): ExTRI2, HTRI, TRRUST, TFactS, GOA, GEREDB, NTNU Curated, DoRothEA_A (221 up, 1 down); PMID 15994939, 15322075, 18593935, 18794136, 21044953, 21726997, 21941003, 18172319 and 124 more
- TNFRSF14 (TNF receptor superfamily member 14): ExTRI2 (5 up, 0 down); PMID 33288253, 23546223, 26900933, 24732433, 31676378, 33909909
- TNFSF10 (TNF superfamily member 10): ExTRI2 (5 up, 0 down); PMID 17804742, 20837473, 21150246, 26884600, 30359578
- TNFSF11 (TNF superfamily member 11): ExTRI2 (2 up, 0 down); PMID 25321471, 37509086
- TP53 (tumor protein p53): ExTRI2 (2 up, 1 down); PMID 31506423, 27339788, 23361066, 35051466
- TRIB3 (tribbles pseudokinase 3): ExTRI2, TRRUST, GOA, SIGNOR, GEREDB, DoRothEA_A (41 up, 2 down); PMID 15775988, 18940792, 19566842, 19771520, 16949670, 26224857, 20660016, 38026967 and 22 more
- ULBP1 (UL16 binding protein 1): ExTRI2; PMID 33909909
- VEGFA (vascular endothelial growth factor A): ExTRI2, HTRI (2 up, 1 down); PMID 18940792, 35593120, 27627987, 35802384, 29100382
- XBP1 (X-box binding protein 1): ExTRI2 (2 up, 0 down); PMID 22815824, 35720621
- YAP1 (Yes1 associated transcriptional regulator): ExTRI2; PMID 30898787

Repressed targets (107):
- ACP5 (acid phosphatase 5, tartrate resistant): ExTRI2; PMID 34455116
- ADIPOQ (adiponectin, C1Q and collagen domain containing): ExTRI2, GEREDB (0 up, 4 down); PMID 17395745, 17395738
- AKT1 (AKT serine/threonine kinase 1): ExTRI2 (2 up, 7 down); PMID 30459598, 21323512, 30657961, 38026967, 20488947, 21815196, 22489671, 20359814 and 1 more
- ALDH1A1 (aldehyde dehydrogenase 1 family member A1): ExTRI2 (0 up, 2 down); PMID 18992716, 28420235
- ANKRD1 (ankyrin repeat domain 1): TRRUST, SIGNOR, GEREDB (0 up, 5 down); PMID 19299913, 15826945
- AR (androgen receptor): ExTRI2; PMID 24598693, 27267997
- ARG1 (arginase 1): ExTRI2 (1 up, 1 down); PMID 29081777, 29531162
- ASNS (asparagine synthetase (glutamine-hydrolyzing)): ExTRI2, HTRI, TRRUST, GOA, SIGNOR, GEREDB, NTNU Curated, Pavlidis2021, DoRothEA_A (0 up, 15 down); PMID 18940792, 16164412, 21777709
- ATF2 (activating transcription factor 2): TRRUST; PMID 16164412
- ATF4 (activating transcription factor 4): ExTRI2 (2 up, 4 down); PMID 24167719, 34472265, 29305424, 34039602, 23835921, 28478109
- ATF5 (activating transcription factor 5): ExTRI2, TRRUST (2 up, 1 down); PMID 16164412, 23761072
- BCL2 (BCL2 apoptosis regulator): ExTRI2, GEREDB (10 up, 33 down); PMID 20398749, 15836916, 30561076, 33288253, 28586043, 25043802, 23318599, 11158311 and 39 more
- BCL2L1 (BCL2 like 1): ExTRI2 (1 up, 2 down); PMID 26071644, 21901118, 27903966, 16131858
- BIRC3 (baculoviral IAP repeat containing 3): ExTRI2; PMID 26071644
- CBS (cystathionine beta-synthase): ExTRI2; PMID 36220527
- CCL5 (C-C motif chemokine ligand 5): ExTRI2, NTNU Curated (0 up, 2 down); PMID 22653339
- CD274 (CD274 molecule): ExTRI2; PMID 36765483
- CDH1 (cadherin 1): ExTRI2; PMID 24768708
- CEBPA (CCAAT enhancer binding protein alpha): ExTRI2, TRRUST, SIGNOR, GEREDB (1 up, 20 down); PMID 21983012, 7588595, 11050169, 23281479, 26396188, 36403431, 16256946, 1547942 and 9 more
- CEBPB (CCAAT enhancer binding protein beta): ExTRI2, GOA, SIGNOR (11 up, 10 down); PMID 7588595, 35593120, 32189359, 11050169, 17251582, 31908399, 17067731, 23221991 and 9 more
- CEBPD (CCAAT enhancer binding protein delta): ExTRI2 (0 up, 2 down); PMID 11145170, 14684614
- CFLAR (CASP8 and FADD like apoptosis regulator): ExTRI2 (1 up, 7 down); PMID 22753273, 23247197, 30463333, 27903966, 23615398
- CHAC1 (ChaC glutathione specific gamma-glutamylcyclotransferase 1): ExTRI2 (2 up, 3 down); PMID 35151835, 33102815, 28959611, 19109178, 25234470
- CIDEA (cell death inducing DFFA like effector a): ExTRI2; PMID 33556486
- CIDEB (cell death inducing DFFA like effector b): ExTRI2; PMID 35489563
- COQ9 (coenzyme Q9): ExTRI2; PMID 34105294
- COX4I1 (cytochrome c oxidase subunit 4I1): ExTRI2; PMID 34105294
- CRP (C-reactive protein): ExTRI2, GEREDB; PMID 17513780
- CTNNB1 (catenin beta 1): ExTRI2 (0 up, 2 down); PMID 35289326, 29974072
- CTSK (cathepsin K): ExTRI2; PMID 34455116
- CXCL10 (C-X-C motif chemokine ligand 10): ExTRI2, NTNU Curated (1 up, 1 down); PMID 22653339
- CXCL3 (C-X-C motif chemokine ligand 3): ExTRI2 (0 up, 2 down); PMID 23235477
- DCSTAMP (dendrocyte expressed seven transmembrane protein): ExTRI2; PMID 34455116
- DDIT3 (DNA damage inducible transcript 3): NTNU Curated; PMID 8662954
- DNM1L (dynamin 1L): ExTRI2; PMID 35821597
- EDIL3 (EGF like and discoidin domains 3): ExTRI2; PMID 24060278
- EGR1 (early growth response 1): ExTRI2; PMID 37235961
- EIF2A (eukaryotic translation initiation factor 2A): ExTRI2; PMID 34472265
- EIF2AK3 (eukaryotic translation initiation factor 2 alpha kinase 3): ExTRI2 (1 up, 1 down); PMID 34472265, 26096024, 34841454
- ESR1 (estrogen receptor 1): ExTRI2 (0 up, 2 down); PMID 29291017
- FAS (Fas cell surface death receptor): ExTRI2, NTNU Curated (1 up, 1 down); PMID 22653339
- FN1 (fibronectin 1): ExTRI2 (1 up, 1 down); PMID 26483256, 35165522, 21805478, 24213580
- GDF10 (growth differentiation factor 10): ExTRI2 (0 up, 2 down); PMID 29305424
- HAVCR2 (hepatitis A virus cellular receptor 2): ExTRI2; PMID 36262827
- HDAC1 (histone deacetylase 1): ExTRI2; PMID 23646198
- HES1 (hes family bHLH transcription factor 1): ExTRI2; PMID 37952154
- HK2 (hexokinase 2): ExTRI2; PMID 35536508
- HMGCL (3-hydroxy-3-methylglutaryl-CoA lyase): ExTRI2; PMID 6553126
- HMOX1 (heme oxygenase 1): ExTRI2 (0 up, 2 down); PMID 33497860, 33691741
- IDH1 (isocitrate dehydrogenase (NADP(+)) 1): ExTRI2 (0 up, 2 down); PMID 30488444
- IGF1 (insulin like growth factor 1): ExTRI2 (0 up, 3 down); PMID 27555288
- IL10 (interleukin 10): ExTRI2 (0 up, 3 down); PMID 29081777
- IL15 (interleukin 15): ExTRI2, NTNU Curated (1 up, 1 down); PMID 22653339
- IL24 (interleukin 24): ExTRI2 (0 up, 2 down); PMID 28192118, 37614985
- IRF7 (interferon regulatory factor 7): ExTRI2; PMID 22653339
- ISYNA1 (inositol-3-phosphate synthase 1): ExTRI2; PMID 22653339
- KLF4 (KLF transcription factor 4): ExTRI2 (2 up, 3 down); PMID 34491597, 25872946
- KLK4 (kallikrein related peptidase 4): ExTRI2; PMID 33667956
- LAP3 (leucine aminopeptidase 3): ExTRI2; PMID 1547942
- LCN2 (lipocalin 2): ExTRI2, NTNU Curated (2 up, 4 down); PMID 22800509, 21741997, 35989326
- LEP (leptin): ExTRI2 (0 up, 6 down); PMID 21983012, 27555288
- MAT2A (methionine adenosyltransferase 2A): ExTRI2; PMID 36220527
- MCL1 (MCL1 apoptosis regulator, BCL2 family member): ExTRI2, TRRUST (0 up, 3 down); PMID 22253918, 31767828, 21901118, 26071644
- MIR486-1 (microRNA 486-1): ExTRI2 (0 up, 4 down); PMID 22995304, 34792704
- MITF (melanocyte inducing transcription factor): ExTRI2; PMID 30391358
- MRC1 (mannose receptor C-type 1): ExTRI2; PMID 29081777
- MRGPRF (MAS related GPR family member F): ExTRI2; PMID 16414987
- MYOD1 (myogenic differentiation 1): ExTRI2, NTNU Curated (0 up, 4 down); PMID 22242125
- NFATC1 (nuclear factor of activated T cells 1): ExTRI2; PMID 34455116
- NFKBIA (NFKB inhibitor alpha): ExTRI2; PMID 30488444
- NOS3 (nitric oxide synthase 3): ExTRI2, TRRUST (1 up, 3 down); PMID 22265908, 24520378
- NPHS1 (NPHS1 adhesion molecule, nephrin): ExTRI2; PMID 28148966
- OLFM4 (olfactomedin 4): ExTRI2; PMID 28926118
- OPA1 (OPA1 mitochondrial dynamin like GTPase): ExTRI2; PMID 29425932
- PDCD1 (programmed cell death 1): ExTRI2 (1 up, 1 down); PMID 36262827, 25902191
- PHLDA3 (pleckstrin homology like domain family A member 3): ExTRI2; PMID 31492921
- PLK2 (polo like kinase 2): ExTRI2 (0 up, 2 down); PMID 28652211
- PPARA (peroxisome proliferator activated receptor alpha): ExTRI2 (0 up, 2 down); PMID 23281479, 37639950, 32791799
- PPARG (peroxisome proliferator activated receptor gamma): ExTRI2, NTNU Curated (5 up, 5 down); PMID 20829347, 20889551, 32639626, 26396188, 17468515, 16256946, 18694725, 10828883
- PPARGC1A (PPARG coactivator 1 alpha): ExTRI2, GEREDB (1 up, 10 down); PMID 19491401, 28482072, 33556486, 30671964, 32931733
- PRDM16 (PR/SET domain 16): ExTRI2; PMID 33556486
- PRKAB1 (protein kinase AMP-activated non-catalytic subunit beta 1): ExTRI2; PMID 24351550
- PRL (prolactin): ExTRI2, NTNU Curated (0 up, 2 down); PMID 10499509
- RELA (RELA proto-oncogene, NF-kB subunit): ExTRI2 (1 up, 1 down); PMID 37639950, 30488444
- RETN (resistin): ExTRI2, GEREDB (3 up, 4 down); PMID 12437985, 27330716, 23969982
- RUNX2 (RUNX family transcription factor 2): ExTRI2 (0 up, 2 down); PMID 30488444, 24530784
- SIRT1 (sirtuin 1): ExTRI2, TRRUST (3 up, 2 down); PMID 21801305, 35381294, 34087318, 36034777
- SIRT2 (sirtuin 2): TRRUST; PMID 21801305
- SLC29A1 (solute carrier family 29 member 1 (Augustine blood group)): NTNU Curated; PMID 20032083
- SNAI1 (snail family transcriptional repressor 1): ExTRI2; PMID 29538296, 22726539
- SNAI2 (snail family transcriptional repressor 2): ExTRI2; PMID 29538296
- SOX9 (SRY-box transcription factor 9): ExTRI2; PMID 27845261
- SREBF1 (sterol regulatory element binding transcription factor 1): ExTRI2; PMID 23281479
- TBX21 (T-box transcription factor 21): ExTRI2 (0 up, 2 down); PMID 30894532
- TCEAL1 (transcription elongation factor A like 1): ExTRI2; PMID 25670032
- TF (transferrin): ExTRI2, TRRUST, GEREDB; PMID 12939601
- TGFB1 (transforming growth factor beta 1): ExTRI2 (1 up, 3 down); PMID 24451129, 27277680, 18174271
- TIGAR (TP53 induced glycolysis regulatory phosphatase): ExTRI2; PMID 34105294
- TIMP3 (TIMP metallopeptidase inhibitor 3): ExTRI2 (0 up, 2 down); PMID 33856595
- TRPC1 (transient receptor potential cation channel subfamily C member 1): ExTRI2; PMID 31111119
- UCP1 (uncoupling protein 1): ExTRI2 (1 up, 1 down); PMID 33556486, 26370079
- UCP2 (uncoupling protein 2): ExTRI2; PMID 29660505
- VIM (vimentin): ExTRI2 (0 up, 3 down); PMID 35165522, 29538296, 21323512
- WNT2 (Wnt family member 2): ExTRI2; PMID 26209153
- XIAP (X-linked inhibitor of apoptosis): ExTRI2; PMID 32447208, 26071644
- YBX1 (Y-box binding protein 1): ExTRI2 (1 up, 1 down); PMID 12168660, 11146553
- YWHAZ (tyrosine 3-monooxygenase/tryptophan 5-monooxygenase activation protein zeta): ExTRI2; PMID 21323512

Targets with no sign in the literature, given a positive sign by the database's default rules (49):
- MIR33A (microRNA 33a): ExTRI2; PMID 30092598
- PECAM1 (platelet and endothelial cell adhesion molecule 1): ExTRI2; PMID 31938098
- FCGR2A (Fc gamma receptor IIa): ExTRI2; PMID 16609067
- CDH13 (cadherin 13): ExTRI2; PMID 16537533
- RHO (rhodopsin): ExTRI2; PMID 21402790
- ID1 (inhibitor of DNA binding 1): ExTRI2, GEREDB; PMID 9001238
- CYP27A1 (cytochrome P450 family 27 subfamily A member 1): ExTRI2; PMID 12531903
- MIR130A (microRNA 130a): ExTRI2; PMID 22523595
- ERBB3 (erb-b2 receptor tyrosine kinase 3): ExTRI2; PMID 26595521
- AGRP (agouti related neuropeptide): ExTRI2; PMID 32575098
- HLA-DRB4 (major histocompatibility complex, class II, DR beta 4): ExTRI2; PMID 24472538
- PES1 (pescadillo ribosomal biogenesis factor 1): ExTRI2; PMID 34979900
- ALDH1A3 (aldehyde dehydrogenase 1 family member A3): ExTRI2; PMID 25868979
- LEPR (leptin receptor): ExTRI2; PMID 33210603
- CLPP (caseinolytic mitochondrial matrix peptidase proteolytic subunit): ExTRI2; PMID 30802639
- TIMM17A (translocase of inner mitochondrial membrane 17A): ExTRI2; PMID 17849004
- CDK4 (cyclin dependent kinase 4): ExTRI2; PMID 18214854
- TLR4 (toll like receptor 4): ExTRI2; PMID 23235477
- FCGR3A (Fc gamma receptor IIIa): ExTRI2; PMID 16609067
- HSPE1 (heat shock protein family E (Hsp10) member 1): ExTRI2; PMID 17348040
- AKR1A1 (aldo-keto reductase family 1 member A1): ExTRI2; PMID 14667815
- LILRB1 (leukocyte immunoglobulin like receptor B1): ExTRI2; PMID 22523595
- CDK2 (cyclin dependent kinase 2): TRRUST; PMID 20017906
- SLC38A2 (solute carrier family 38 member 2): ExTRI2, HTRI; PMID 18940792
- TRPV6 (transient receptor potential cation channel subfamily V member 6): NTNU Curated; PMID 18940792
- CXCR4 (C-X-C motif chemokine receptor 4): ExTRI2; PMID 30774774
- TPI1 (triosephosphate isomerase 1): ExTRI2; PMID 21323512
- RET (ret proto-oncogene): ExTRI2; PMID 26595521
- COL11A2 (collagen type XI alpha 2 chain): ExTRI2; PMID 22570737
- DIABLO (diablo IAP-binding mitochondrial protein): ExTRI2; PMID 32447208
- ITGA1 (integrin subunit alpha 1): ExTRI2; PMID 22726539
- CPOX (coproporphyrinogen oxidase): ExTRI2; PMID 23686770
- ADH1C (alcohol dehydrogenase 1C (class I), gamma polypeptide): NTNU Curated; PMID 14667815
- SNCA (synuclein alpha): ExTRI2; PMID 15680548
- SPP1 (secreted phosphoprotein 1): ExTRI2; PMID 22570737
- MIR708 (microRNA 708): ExTRI2; PMID 21402790
- BDKRB2 (bradykinin receptor B2): GEREDB; PMID 16081421
- CASP12 (caspase 12 (gene/pseudogene)): ExTRI2; PMID 23750267, 29550810
- ENO1 (enolase 1): ExTRI2; PMID 21323512
- HSPA1A (heat shock protein family A (Hsp70) member 1A): GEREDB; PMID 11113529
- OSTN (osteocrin): ExTRI2; PMID 30519782
- PTX3 (pentraxin 3): ExTRI2; PMID 24213580, 21805478
- MARS2 (methionyl-tRNA synthetase 2, mitochondrial): ExTRI2; PMID 10448063
- NLRC4 (NLR family CARD domain containing 4): ExTRI2; PMID 37979162
- HMGB1 (high mobility group box 1): ExTRI2; PMID 35281739
- VCAM1 (vascular cell adhesion molecule 1): ExTRI2; PMID 24205197
- LAMP2 (lysosome associated membrane protein 2): ExTRI2; PMID 34685712
- CTSB (cathepsin B): ExTRI2; PMID 16131858
- GIT1 (GIT ArfGAP 1): ExTRI2, HTRI; PMID 18940792
